Reaction: 1-(9Z,12Z-octadecadienoyl)-2-(9Z,12Z,15Z-octadecatrienoyl)-sn-glycero-3-phosphocholine = 1,2-di-(9Z,12Z,15Z-octadecatrienoyl)-sn-glycero-3-phosphocholine
Not balanced or not checked.
Compounds:
- 1-(9Z,12Z-octadecadienoyl)-2-(9Z,12Z,15Z-octadecatrienoyl)-sn-glycero-3-phosphocholine (MNXM7978; chebi:89577), C44H78NO8P, charge 0, SMILES CC/C=C\C/C=C\C/C=C\CCCCCCCC(=O)O[C@H](COC(=O)CCCCCCC/C=C\C/C=C\CCCCC)COP(=O)([O-])OCC[N+](C)(C)C
- 1,2-di-(9Z,12Z,15Z-octadecatrienoyl)-sn-glycero-3-phosphocholine (MNXM9575; chebi:86161), C44H76NO8P, charge 0, SMILES CC/C=C\C/C=C\C/C=C\CCCCCCCC(=O)OC[C@H](COP(=O)([O-])OCC[N+](C)(C)C)OC(=O)CCCCCCC/C=C\C/C=C\C/C=C\CC

The same reaction in each source database:
- ModelSEED: 1-(9Z,12Z-octadecadienoyl)-2-(9Z,12Z,15Z-octadecatrienoyl)-sn-glycero-3-phosphocholine = 2 H+ + 1,2-(9Z,12Z,15Z-octadecatrienoyl)-sn-glycero-3-phosphocholine

Names: RXN-8325.c; RXN-8325.r
EC numbers: 1.14.99.-
Source identifiers: ModelSEED rxn22845, ModelSEED rxn24814
MetaNetX MNXR176388
